# Penicillin-binding protein activator LpoB (lpoB, b1105, UniProt P0AB38)

Organism: Escherichia coli K-12 MG1655
General function: regulation of cell shape
Specific function: Regulator of peptidoglycan synthesis that is essential for the function of penicillin-binding protein 1B (PBP1b). Stimulates transpeptidase and transglycosylase activities of PBP1b in vitro. May also contribute to outer membrane constriction during cell division, in complex with PBP1b.

## Gene Ontology
Function: cell outer membrane; enzyme binding; enzyme regulator activity; peptidoglycan biosynthetic process; periplasmic side of cell outer membrane; regulation of catalytic activity; regulation of cell shape